Complex: RNA decapping complex
Organism: Schizosaccharomyces pombe 972h-
Complex Portal accession: CPX-2509
Assembly: Heterotrimer

Removes the 7-methyl guanine cap structure from mRNA molecules, yielding a 5'-phosphorylated mRNA fragment and 7m-GDP. Necessary for the degradation of mRNAs, both in normal mRNA turnover and in nonsense-mediated mRNA decay. The activity of this complex is tightly regulated to prevent premature degradation of the transcript.

Properties: dcp2 exists in both an open and closed conformation, with the closed complex being the catalytically more active form.. A bipartite ATP-/RNA-binding channel containing the catalytic site and Box B motif is located in the catalytic pocket in the closed complex. dcp1 stimulates the activity of dcp2 by promoting and/or stabilizing the closed complex. Binding of edc1 causes a rotation of the catalytic domain of dcp2 that brings its RNA binding residues into a composite and positively charged cleft that forms between dcp2 and dcp1. This cleft probably accommodates the mRNA substrate, thus indicating that activation results mainly from increased substrate affinity.

Gene Ontology: RNA decapping complex (GO:0098745); 5'-(N(7)-methylguanosine 5'-triphospho)-[mRNA] hydrolase activity (GO:0140933); deadenylation-dependent decapping of nuclear-transcribed mRNA (GO:0000290); mRNA binding (GO:0003729); nuclear-transcribed mRNA catabolic process, nonsense-mediated decay (GO:0000184)

Components:
1. dcp2 (mRNA decapping complex subunit 2, UniProt O13828), 1 copy
2. SPAC18G6.09c (Uncharacterized protein C18G6.09c, UniProt Q10108), 1 copy
3. dcp1 (mRNA-decapping enzyme subunit 1, UniProt Q9P805), 1 copy

EC: 3.6.1.62
Rhea reactions: RHEA:67484
PDB structures: 5J3Y, 5j3q, 2qkl, 2qkm, 5JP4, 5N2V
Evidence: physical interaction evidence used in manual assertion (ECO:0000353); wwpdb:5j3t
References: PMID 18280239, PMID 27354705, PMID 27183195